Drug: Practolol (USAN)
KEGG drug D05587

Properties
* Formula: C14H22N2O3
* Exact mass: 266.1630
* Mol weight: 266.34

Efficacy
* Antiarrhythmic, beta1-Adrenergic receptor antagonist

Targets
* ADRB1

Pathways of the targets
* Neuroactive ligand-receptor interaction (hsa04080)
* Adrenergic signaling in cardiomyocytes (hsa04261)

Class
* Cardiovascular agent
* DG01466  Adrenergic receptor antagonist
* DG01464  beta-Adrenergic receptor antagonist (Beta blocker)
* DG01461  beta1-Adrenergic receptor antagonist
* DG01653  Antiarrhythmics
* DG01806  Class II antiarrhythmic agent

Classification
* Anatomical Therapeutic Chemical (ATC) classification > C CARDIOVASCULAR SYSTEM > C07 BETA BLOCKING AGENTS > C07A BETA BLOCKING AGENTS > C07AB Beta blocking agents, selective > C07AB01 Practolol
* Drug groups > Cardiovascular agent > DG01466  Adrenergic receptor antagonist > DG01464  beta-Adrenergic receptor antagonist (Beta blocker) > DG01461  beta1-Adrenergic receptor antagonist
* Drug groups > Cardiovascular agent > DG01653  Antiarrhythmics > DG01806  Class II antiarrhythmic agent
* Target-based classification of drugs > G Protein-coupled receptors > Rhodopsin family > Adrenaline > ADRB1

Comment
* Propranolol derivative
* Same as: C11696
* ATC code: C07AB01

Cross-references
* CAS: 6673-35-4
* PubChem: 47207250
* LigandBox: D05587
* NIKKAJI: J8.428J
